baicalein
Homo sapiens, Comparative Toxicogenomics Database, MeSH C006680

Baicalein results in decreased activity of protein:
- CYP1A1, CYP1A2, CYP3A4 (PMID 21053930)
- CYP2C19, CYP2C9, CYP2E1 (PMID 29753067)
- MMP2, MMP9, PLAU (PMID 21803068)
- PYGB, PYGL (PMID 37277066)
- UGT1A10, UGT1A8 (PMID 33440186)
- ABCC1 (PMID 15670588)
- ALOX12 (PMID 17027136)
- ALOX15 (PMID 23238474)
- CYP1B1 (PMID 21482471)
- SLC22A6 (PMID 32159797)

Baicalein results in increased expression of mRNA:
- MIR1224, MIR3195, MIR3663, MIR424, MIR4443, MIR4497, MIR4674 (PMID 33838155)
- CCND1, HES1, HEY1, HEY2, NOTCH1 (PMID 19160421)
- EPO, HIF1A (PMID 37348668)
- CYP2B6 (PMID 25625231)

Baicalein results in decreased expression of protein:
- CTNNB1, MMP9, PCNA, STMN1, WNT3A (PMID 38317500)
- BCL2, SH3GL1 (PMID 33838155)
- BIRC5, CCNB1 (PMID 18025287)
- CCNA2, CCND1 (PMID 21457722)
- ACTA2 (PMID 30201452)
- NAT1 (PMID 15796204)
- VEGFA (PMID 16638750)

Baicalein results in decreased phosphorylation of protein:
- EGFR, MAPK1, MAPK3, RELA (PMID 33838155)
- AKT1, GSK3B, RB1 (PMID 22820424)
- NFKBIB, PRKCA (PMID 21803068)
- CDK1 (PMID 18025287)

Baicalein binds to protein:
- AKT1, EGFR, ESR1, JUN, MAPK1, PIK3CA, SRC, TP53 (PMID 38230788)

Baicalein results in increased expression of protein:
- AHR, CYP1A1 (PMID 14644660)
- BAX, TP53 (PMID 21457722)
- ABCB1 (PMID 34217736)
- CDK4 (PMID 22820424)
- HIF1A (PMID 37348668)

Baicalein results in increased activity of protein:
- ABCB1 (PMID 34217736)
- CFTR (PMID 15234961)
- HSD11B2 (PMID 18032417)
- NOTCH1 (PMID 19160421)
- PKM (PMID 25388478)

Baicalein results in decreased expression of mRNA:
- CSF2 (PMID 10718847)
- CYP1A1 (PMID 18451504)
- ERBB2 (PMID 36988316)
- NAT1 (PMID 15796204)
- SH3GL1 (PMID 33838155)

Baicalein results in decreased localization of protein:
- NFKB1, RELA (PMID 21803068)

Baicalein affects the localization of protein:
- NR1I3 (PMID 25625231)
- RELA (PMID 29481769)

Baicalein results in increased phosphorylation of protein:
- AKT1 (PMID 18025287)

Baicalein results in increased secretion of protein:
- INS (PMID 17192482)

Interactions in context:
- baicalein inhibits the reaction [ABCB1 protein results in decreased uptake of Daunorubicin] (PMID 34217736)
- baicalein inhibits the reaction [ABCB1 protein results in decreased uptake of Rhodamine 123] (PMID 34217736)
- baicalein inhibits the reaction [Elacridar inhibits the reaction [ABCB1 protein results in decreased uptake of Daunorubicin]] (PMID 34217736)
- baicalein promotes the reaction [Elacridar inhibits the reaction [ABCB1 protein results in decreased uptake of Rhodamine 123]] (PMID 34217736)
- baicalein inhibits the reaction [TGFB1 protein results in increased expression of ACTA2 mRNA] (PMID 30201452)
- baicalein inhibits the reaction [TGFB1 protein results in increased expression of ACTA2 protein] (PMID 30201452)
- MIR21 mRNA inhibits the reaction [baicalein inhibits the reaction [TGFB1 protein results in increased expression of ACTA2 protein]] (PMID 30201452)
- SPRY1 protein affects the reaction [baicalein inhibits the reaction [TGFB1 protein results in increased expression of ACTA2 protein]] (PMID 30201452)
- AHR protein affects the reaction [baicalein results in decreased phosphorylation of RB1 protein] (PMID 22820424)
- AHR protein affects the susceptibility to baicalein (PMID 22820424)
- baicalein binds to and results in increased activity of AHR protein (PMID 14644660)
- baicalein inhibits the reaction [Cholesterol, LDL analog results in increased expression of AKT1 mRNA] (PMID 38230788)
- Lithium Chloride inhibits the reaction [baicalein results in decreased phosphorylation of AKT1 protein] (PMID 22820424)
- Wortmannin inhibits the reaction [baicalein results in increased phosphorylation of AKT1 protein] (PMID 18025287)
- baicalein inhibits the reaction [ALOX12 protein results in increased chemical synthesis of 12-Hydroxy-5,8,10,14-eicosatetraenoic Acid] (PMID 17027136)
- MIR3663 mRNA promotes the reaction [baicalein results in decreased expression of BCL2 protein] (PMID 33838155)
- SB 203580 inhibits the reaction [baicalein results in decreased expression of BIRC5 protein] (PMID 18025287)
- Wortmannin promotes the reaction [baicalein results in decreased expression of BIRC5 protein] (PMID 18025287)
- Lithium Chloride inhibits the reaction [baicalein results in decreased expression of CCND1 protein] (PMID 22820424)
- N-(N-(3,5-difluorophenacetyl)alanyl)phenylglycine tert-butyl ester inhibits the reaction [baicalein results in increased expression of CCND1 mRNA] (PMID 19160421)
- SB 203580 inhibits the reaction [baicalein results in decreased phosphorylation of CDK1 protein] (PMID 18025287)
- Wortmannin promotes the reaction [baicalein results in decreased phosphorylation of CDK1 protein] (PMID 18025287)
- baicalein inhibits the reaction [Mitomycin results in increased expression of CDKN1A protein] (PMID 34624459)
- baicalein inhibits the reaction [TGFB1 protein results in increased expression of COL1A1 protein] (PMID 30201452)
- STMN1 protein inhibits the reaction [baicalein results in decreased expression of CTNNB1 protein] (PMID 38317500)
- baicalein inhibits the reaction [benz(a)anthracene results in increased expression of CYP1A1 mRNA] (PMID 12224597)
- baicalein inhibits the reaction [Tetrachlorodibenzodioxin results in increased expression of CYP1A1 mRNA] (PMID 18451504)
- CYP1A1 protein results in increased chemical synthesis of baicalein (PMID 19666078)
- [CYP1A1 protein results in increased metabolism of chrysin] which results in increased chemical synthesis of baicalein (PMID 19666078)
- CYP1A2 protein results in increased chemical synthesis of baicalein (PMID 19666078)
- [CYP1A2 protein results in increased metabolism of chrysin] which results in increased chemical synthesis of baicalein (PMID 19666078)
- baicalein binds to and results in decreased activity of CYP1B1 protein (PMID 21053930)
- baicalein inhibits the reaction [benz(a)anthracene results in increased expression of CYP1B1 mRNA] (PMID 12224597)
- CYP1B1 protein results in increased chemical synthesis of baicalein (PMID 19666078)
- [CYP1B1 protein results in increased metabolism of chrysin] which results in increased chemical synthesis of baicalein (PMID 19666078)
- baicalein inhibits the reaction [CYP2C9 protein results in increased hydroxylation of Flurbiprofen] (PMID 21053930)
- baicalein inhibits the reaction [EGF protein results in increased phosphorylation of EGFR protein] (PMID 25625231)
- baicalein inhibits the reaction [EGF protein results in increased phosphorylation of ELK1 protein] (PMID 25625231)
- baicalein inhibits the reaction [Cholesterol, LDL analog results in increased expression of EGFR mRNA] (PMID 38230788)
- MIR3663 mRNA promotes the reaction [baicalein results in decreased phosphorylation of EGFR protein] (PMID 33838155)
- baicalein results in decreased expression of and results in decreased phosphorylation of ERBB2 protein (PMID 36988316)
- baicalein inhibits the reaction [Cholesterol, LDL analog results in decreased expression of ESR1 mRNA] (PMID 38230788)
- baicalein inhibits the reaction [TGFB1 protein results in increased expression of FN1 protein] (PMID 30201452)
- baicalein inhibits the reaction [Mitomycin results in increased activity of GLB1 protein] (PMID 34624459)
- baicalein inhibits the reaction [Polymyxin B results in decreased expression of GPX4 protein] (PMID 37354967)
- SIRT1 protein promotes the reaction [baicalein inhibits the reaction [Polymyxin B results in decreased expression of GPX4 protein]] (PMID 37354967)
- baicalein inhibits the reaction [Mitomycin results in increased phosphorylation of GSK3B protein] (PMID 34624459)
- N-(N-(3,5-difluorophenacetyl)alanyl)phenylglycine tert-butyl ester inhibits the reaction [baicalein results in increased expression of HES1 mRNA] (PMID 19160421)
- N-(N-(3,5-difluorophenacetyl)alanyl)phenylglycine tert-butyl ester inhibits the reaction [baicalein results in increased expression of HEY1 mRNA] (PMID 19160421)
- N-(N-(3,5-difluorophenacetyl)alanyl)phenylglycine tert-butyl ester inhibits the reaction [baicalein results in increased expression of HEY2 mRNA] (PMID 19160421)
- baicalein results in decreased degradation of and results in increased expression of HIF1A protein modified form (PMID 37348668)
- baicalein inhibits the reaction [Polymyxin B results in decreased expression of HMOX1 protein] (PMID 37354967)
- baicalein inhibits the reaction [Polymyxin B results in increased expression of HMOX1 protein] (PMID 37354967)
- SIRT1 protein promotes the reaction [baicalein inhibits the reaction [Polymyxin B results in decreased expression of HMOX1 protein]] (PMID 37354967)
- 12-Hydroxy-5,8,10,14-eicosatetraenoic Acid inhibits the reaction [baicalein results in increased activity of HSD11B2 protein] (PMID 18032417)
- baicalein inhibits the reaction [[IGF1 protein co-treated with Estradiol] results in increased expression of JUN protein] (PMID 17458902)
- baicalein inhibits the reaction [Cholesterol, LDL analog results in increased expression of IL1B protein] (PMID 38230788)
- baicalein inhibits the reaction [Cholesterol, LDL analog results in increased expression of IL6 protein] (PMID 38230788)
- baicalein inhibits the reaction [Cholesterol, LDL analog results in increased expression of IL8 protein] (PMID 38230788)
- baicalein promotes the reaction [Glucose results in increased secretion of INS protein] (PMID 17192482)
- baicalein inhibits the reaction [Cholesterol, LDL analog results in increased expression of JUN mRNA] (PMID 38230788)
- baicalein inhibits the reaction [Cholesterol, LDL analog results in increased expression of MAPK1 mRNA] (PMID 38230788)
- baicalein results in decreased phosphorylation of and results in decreased activity of MAPK1 protein (PMID 10718847)
- MIR3663 mRNA promotes the reaction [baicalein results in decreased phosphorylation of MAPK1 protein] (PMID 33838155)
- baicalein results in decreased phosphorylation of and results in decreased activity of MAPK3 protein (PMID 10718847)
- MIR3663 mRNA promotes the reaction [baicalein results in decreased phosphorylation of MAPK3 protein] (PMID 33838155)
- baicalein results in decreased phosphorylation of and results in decreased activity of MAPK8 protein (PMID 10718847)
- baicalein inhibits the reaction [TGFB1 protein results in increased expression of MIR21 mRNA] (PMID 30201452)
- MIR3663 mRNA promotes the reaction [baicalein results in decreased expression of SH3GL1 protein] (PMID 33838155)
- MIR3663 mRNA promotes the reaction [baicalein results in decreased phosphorylation of RELA protein] (PMID 33838155)
- MIR3663 mRNA results in increased susceptibility to baicalein (PMID 33838155)
- baicalein inhibits the reaction [Tetradecanoylphorbol Acetate results in increased activity of MMP9 protein] (PMID 19804834)
- STMN1 protein inhibits the reaction [baicalein results in decreased expression of MMP9 protein] (PMID 38317500)
- NKILA mRNA promotes the reaction [baicalein affects the localization of RELA protein] (PMID 29481769)
- NKILA mRNA results in increased susceptibility to baicalein (PMID 29481769)
- STMN1 protein inhibits the reaction [baicalein results in decreased expression of PCNA protein] (PMID 38317500)
- baicalein inhibits the reaction [Cholesterol, LDL analog results in increased expression of PIK3CA mRNA] (PMID 38230788)
- baicalein inhibits the reaction [Fenretinide results in increased expression of PMAIP1 mRNA] (PMID 17216584)
- baicalein inhibits the reaction [Tetradecanoylphorbol Acetate results in increased expression of PTGS2 protein] (PMID 19804834)
- Lithium Chloride inhibits the reaction [baicalein results in decreased phosphorylation of RB1 protein] (PMID 22820424)
- baicalein inhibits the reaction [Polymyxin B results in decreased expression of SIRT1 protein] (PMID 37354967)
- SIRT1 protein promotes the reaction [baicalein inhibits the reaction [Polymyxin B results in decreased expression of SLC7A11 protein]] (PMID 37354967)
- SIRT1 protein promotes the reaction [baicalein inhibits the reaction [Polymyxin B results in increased acetylation of TP53 protein]] (PMID 37354967)
- baicalein inhibits the reaction [Polymyxin B results in decreased expression of SLC7A11 protein] (PMID 37354967)
- baicalein inhibits the reaction [SNCA protein binds to SNCA protein] (PMID 27425033)
- baicalein inhibits the reaction [TGFB1 protein results in decreased expression of SPRY1 protein] (PMID 30201452)
- baicalein inhibits the reaction [Cholesterol, LDL analog results in increased expression of SRC mRNA] (PMID 38230788)
- baicalein inhibits the reaction [TGFB1 protein results in increased phosphorylation of STAT3 protein] (PMID 30201452)
- STMN1 protein inhibits the reaction [baicalein results in decreased expression of WNT3A protein] (PMID 38317500)
- baicalein inhibits the reaction [Cholesterol, LDL analog results in increased expression of TNF protein] (PMID 38230788)
- baicalein inhibits the reaction [Cholesterol, LDL analog results in increased expression of TP53 mRNA] (PMID 38230788)
- baicalein inhibits the reaction [Polymyxin B results in increased acetylation of TP53 protein] (PMID 37354967)
- UGT2B15 protein results in increased metabolism of baicalein (PMID 7835232)

Effects on cell and tissue processes:
- 4-methyl-N1-(3-phenylpropyl)benzene-1,2-diamine inhibits the reaction [NKILA mRNA promotes the reaction [baicalein results in increased apoptotic process]], in Liver, Cell Line, Tumor (PMID 29481769)
- baicalein analog affects apoptotic process, in MCF-7 Cells (PMID 25130856)
- baicalein analog results in increased apoptotic process, in MCF-7 Cells (PMID 25130856)
- baicalein results in increased apoptotic process, in MCF-7 Cells (PMID 25130856)
- baicalein results in increased apoptotic process, in Urinary Bladder, Cell Line, Tumor (PMID 18025287)
- baicalein results in increased apoptotic process, in Hep G2 Cells (PMID 29481769)
- baicalein results in increased apoptotic process, in Liver, Cell Line, Tumor (PMID 29481769)
- baicalein results in increased apoptotic process, in Nasopharynx, Cell Line, Tumor (PMID 38317500)
- NKILA mRNA affects the reaction [baicalein results in increased apoptotic process], in Hep G2 Cells (PMID 29481769)
- NKILA mRNA affects the reaction [baicalein results in increased apoptotic process], in Liver, Cell Line, Tumor (PMID 29481769)
- NKILA mRNA promotes the reaction [baicalein results in increased apoptotic process], in Hep G2 Cells (PMID 29481769)
- NKILA mRNA promotes the reaction [baicalein results in increased apoptotic process], in Liver, Cell Line, Tumor (PMID 29481769)
- STMN1 protein inhibits the reaction [baicalein results in increased apoptotic process], in Nasopharynx, Cell Line, Tumor (PMID 38317500)
- baicalein inhibits the reaction [[alanyl-tyrosyl-prolyl-glycyl-lysyl-phenylalanine affects arachidonic acid metabolic process] which results in increased abundance of 12-Hydroxy-5,8,10,14-eicosatetraenoic Acid], in Blood Platelets (PMID 35288162)
- baicalein inhibits the reaction [[Arachidonic Acid affects arachidonic acid metabolic process] which results in increased abundance of 12-Hydroxy-5,8,10,14-eicosatetraenoic Acid], in Blood Platelets (PMID 35288162)
- [baicalein results in increased activity of ABCB1 protein] which results in increased ATP hydrolysis activity, in Mouth, Epidermis, Cell Line, Tumor (PMID 34217736)
- baicalein results in decreased cell chemotaxis, in Nasopharynx, Cell Line, Tumor (PMID 38317500)
- STMN1 protein inhibits the reaction [baicalein results in decreased cell chemotaxis], in Nasopharynx, Cell Line, Tumor (PMID 38317500)
- 1L-6-hydroxymethyl-chiro-inositol 2(R)-2-O-methyl-3-O-octadecylcarbonate promotes the reaction [baicalein results in increased cell death], in Urinary Bladder, Cell Line, Tumor (PMID 18025287)
- baicalein results in increased cell death, in Urinary Bladder, Cell Line, Tumor (PMID 18025287)
- BIRC5 protein inhibits the reaction [baicalein results in increased cell death], in Urinary Bladder, Cell Line, Tumor (PMID 18025287)
- baicalein inhibits the reaction [TGFB1 protein results in increased cell differentiation], in Lung, Fibroblasts, Cell Line (PMID 30201452)
- 4-methyl-N1-(3-phenylpropyl)benzene-1,2-diamine inhibits the reaction [NKILA mRNA promotes the reaction [baicalein results in decreased cell growth]], in Liver, Cell Line, Tumor (PMID 29481769)
- baicalein results in decreased cell growth, in Hep G2 Cells (PMID 29481769)
- baicalein results in decreased cell growth, in Liver, Cell Line, Tumor (PMID 29481769)
- baicalein results in decreased cell growth, in Nasopharynx, Cell Line, Tumor (PMID 38317500)
- NKILA mRNA promotes the reaction [baicalein results in decreased cell growth], in Hep G2 Cells (PMID 29481769)
- NKILA mRNA promotes the reaction [baicalein results in decreased cell growth], in Liver, Cell Line, Tumor (PMID 29481769)
- 4-methyl-N1-(3-phenylpropyl)benzene-1,2-diamine inhibits the reaction [NKILA mRNA promotes the reaction [baicalein results in decreased cell migration]], in Liver, Cell Line, Tumor (PMID 29481769)
- baicalein results in decreased cell migration, in Hep G2 Cells (PMID 29481769)
- baicalein results in decreased cell migration, in Liver, Cell Line, Tumor (PMID 29481769)
- NKILA mRNA promotes the reaction [baicalein results in decreased cell migration], in Hep G2 Cells (PMID 29481769)
- NKILA mRNA promotes the reaction [baicalein results in decreased cell migration], in Liver, Cell Line, Tumor (PMID 29481769)
- 2-(2-mercaptoethanol)-3-methyl-1,4-naphthoquinone promotes the reaction [baicalein results in decreased cell population proliferation], in Urinary Bladder, Cell Line, Tumor (PMID 18025287)
- 4-methyl-N1-(3-phenylpropyl)benzene-1,2-diamine inhibits the reaction [NKILA mRNA promotes the reaction [baicalein results in decreased cell population proliferation]], in Liver, Cell Line, Tumor (PMID 29481769)
- alsterpaullone promotes the reaction [baicalein results in decreased cell population proliferation], in Urinary Bladder, Cell Line, Tumor (PMID 18025287)
- baicalein analog results in decreased cell population proliferation, in MCF-7 Cells (PMID 25130856)
- baicalein inhibits the reaction [IGF1 protein promotes the reaction [Estradiol results in increased cell population proliferation]], in MCF-7 Cells (PMID 17458902)
- baicalein results in decreased cell population proliferation, in MCF-7 Cells (PMID 25130856)
- baicalein results in decreased cell population proliferation, in Urinary Bladder, Cell Line, Tumor (PMID 18025287)
- baicalein results in decreased cell population proliferation, in Hep G2 Cells (PMID 29481769)
- baicalein results in decreased cell population proliferation, in Liver, Cell Line, Tumor (PMID 29481769)
- baicalein results in decreased cell population proliferation, in Ovary, Cell Line, Tumor (PMID 36988316)
- baicalein results in decreased cell population proliferation, in Nasopharynx, Cell Line, Tumor (PMID 38317500)
- BIRC5 protein inhibits the reaction [baicalein results in decreased cell population proliferation], in Urinary Bladder, Cell Line, Tumor (PMID 18025287)
- NKILA mRNA affects the reaction [baicalein results in decreased cell population proliferation], in Hep G2 Cells (PMID 29481769)
- NKILA mRNA affects the reaction [baicalein results in decreased cell population proliferation], in Liver, Cell Line, Tumor (PMID 29481769)
- NKILA mRNA promotes the reaction [baicalein results in decreased cell population proliferation], in Liver, Cell Line, Tumor (PMID 29481769)
- NSC 663284 promotes the reaction [baicalein results in decreased cell population proliferation], in Urinary Bladder, Cell Line, Tumor (PMID 18025287)
- SB 203580 inhibits the reaction [baicalein results in decreased cell population proliferation], in Urinary Bladder, Cell Line, Tumor (PMID 18025287)
- STMN1 protein inhibits the reaction [baicalein results in decreased cell population proliferation], in Nasopharynx, Cell Line, Tumor (PMID 38317500)
- baicalein inhibits the reaction [Polymyxin B results in decreased cellular iron ion homeostasis], in Kidney Tubules, Proximal, Cell Line (PMID 37354967)
- SIRT1 protein promotes the reaction [baicalein inhibits the reaction [Polymyxin B results in decreased cellular iron ion homeostasis]], in Kidney Tubules, Proximal, Cell Line (PMID 37354967)
- baicalein results in decreased cellular metabolic process, in Ovary, Cell Line, Tumor (PMID 36988316)
- baicalein results in decreased cellular metabolic process, in Breast, Cell Line, Tumor (PMID 36988316)
- baicalein results in decreased cellular metabolic process, in Nasopharynx, Cell Line, Tumor (PMID 38317500)
- STMN1 protein inhibits the reaction [baicalein results in decreased cellular metabolic process], in Nasopharynx, Cell Line, Tumor (PMID 38317500)
- baicalein inhibits the reaction [Mitomycin results in increased cellular senescence], in A549 Cells (PMID 34624459)
- baicalein inhibits the reaction [[Mitomycin results in increased cellular senescence] which results in increased activity of GLB1 protein], in A549 Cells (PMID 34624459)
- baicalein inhibits the reaction [[Mitomycin results in increased cellular senescence] which results in increased expression of CDKN1A protein], in A549 Cells (PMID 34624459)
- baicalein results in decreased epidermal growth factor receptor signaling pathway via MAPK cascade, in Liver, Cell Line, Tumor (PMID 33838155)
- baicalein results in decreased epidermal growth factor receptor signaling pathway via MAPK cascade, in Liver, Cell Line, Tumor, Heterografts (PMID 33838155)
- baicalein results in decreased epidermal growth factor receptor signaling pathway via positive regulation of NF-kappaB transcription factor activity, in Liver, Cell Line, Tumor (PMID 33838155)
- baicalein results in decreased epidermal growth factor receptor signaling pathway via positive regulation of NF-kappaB transcription factor activity, in Liver, Cell Line, Tumor, Heterografts (PMID 33838155)
- baicalein inhibits the reaction [TGFB1 protein results in increased fibroblast activation], in Lung, Fibroblasts, Cell Line (PMID 30201452)
- MIR21 mRNA inhibits the reaction [baicalein inhibits the reaction [TGFB1 protein results in increased fibroblast activation]], in Lung, Fibroblasts, Cell Line (PMID 30201452)
- baicalein inhibits the reaction [[Insulin co-treated with Glucose] results in increased glycogen biosynthetic process], in Hep G2 Cells (PMID 37277066)
- baicalein results in decreased homotypic cell-cell adhesion, in Nasopharynx, Cell Line, Tumor (PMID 38317500)
- STMN1 protein promotes the reaction [baicalein results in decreased homotypic cell-cell adhesion], in Nasopharynx, Cell Line, Tumor (PMID 38317500)
- baicalein results in increased negative regulation of cell population proliferation, in Liver, Cell Line, Tumor (PMID 33838155)
- MIR3663 mRNA promotes the reaction [baicalein results in increased negative regulation of cell population proliferation], in Liver, Cell Line, Tumor (PMID 33838155)
- SIRT1 protein promotes the reaction [[baicalein inhibits the reaction [Polymyxin B results in increased acetylation of TP53 protein]] which results in increased negative regulation of ferroptosis], in Kidney Tubules, Proximal, Cell Line (PMID 37354967)
- baicalein results in increased negative regulation of glycogen catabolic process, in Hep G2 Cells (PMID 37277066)
- baicalein analog results in increased negative regulation of mitotic cell cycle, in MCF-7 Cells (PMID 25130856)
- baicalein results in increased negative regulation of mitotic cell cycle, in MCF-7 Cells (PMID 25130856)
- baicalein results in increased negative regulation of mitotic cell cycle, in Urinary Bladder, Cell Line, Tumor (PMID 18025287)
- baicalein results in increased negative regulation of mitotic cell cycle, in Liver, Cell Line, Tumor (PMID 33838155)
- [baicalein inhibits the reaction [SNCA protein binds to SNCA protein]] which results in increased negative regulation of protein homooligomerization, in Cell-Free System (PMID 27425033)
- baicalein results in increased positive regulation of apoptotic process, in Liver, Cell Line, Tumor (PMID 33838155)
- MIR3663 mRNA promotes the reaction [baicalein results in increased positive regulation of apoptotic process], in Liver, Cell Line, Tumor (PMID 33838155)
- baicalein inhibits the reaction [1-Methyl-4-phenylpyridinium results in decreased positive regulation of cell population proliferation], in Neural Stem Cells, Cell Line, Tumor (PMID 28185818)
- baicalein inhibits the reaction [Polymyxin B results in increased positive regulation of lipid catabolic process], in Kidney Tubules, Proximal, Cell Line (PMID 37354967)
- SIRT1 protein promotes the reaction [baicalein inhibits the reaction [Polymyxin B results in increased positive regulation of lipid catabolic process]], in Kidney Tubules, Proximal, Cell Line (PMID 37354967)
- baicalein inhibits the reaction [[IGF1 protein co-treated with Estradiol] results in increased reactive oxygen species biosynthetic process], in MCF-7 Cells (PMID 17458902)
- baicalein analog results in increased reactive oxygen species metabolic process, in MCF-7 Cells (PMID 25130856)
- baicalein results in increased reactive oxygen species metabolic process, in MCF-7 Cells (PMID 25130856)
- baicalein inhibits the reaction [TGFB1 protein results in increased stress fiber assembly], in Lung, Fibroblasts, Cell Line (PMID 30201452)
